Exposure of metal toxicity in Alzheimer’s disease: An extensive review
Exposure of metal toxicity in Alzheimer’s disease: An extensive review. Fahadul Islam, et al. Front Pharmacol. 2022;13:903099. PMC9465172, F2

A model that depicts the copper transit system and its link to AD. Copper transporter 1 (CTR1) transports Cu+ into brain cells. Cu2+ uptake is aided by DMT1. Various Cu chaperones, including such copper chaperone for superoxide dismutase (CCS), cytochrome oxidase enzyme complex (COX17), and antioxidant protein (ATOX1), sequester accumulated Cu into particular cellular sites. ATOX1 is thought to transfer Cu+ to ATP7A (copper-transporting P-type ATPase) and ATP7B, which aid in the import of Cu+ into synaptic vesicles for release and/or facilitate Cu export straightforwardly. Increased oxidative stress may be caused by excessive intracellular Cu+ activating the Fenton reaction. Cu2+ also leads to tau hyperphosphorylation by stimulating the glycogen synthase kinase 3β (GSK3β) pathway, which is implicated in the production of the matrix metalloproteinases (MMP) important for Aβ breakdown. Copper interacts to Aβ in the synaptic cleft, facilitating the production of senile plaques.

Possible Homo sapiens genes, matched automatically to the figure's text: ATP7B, ATP7A, CCS, COX17, GSK3B, APP
Possible Mus musculus genes, matched automatically to the figure's text: Atp7b, Atp7a, Ccs, Cox17, App
